Pathway figure: Multiple TGFB signaling pathways
Paper: The Dual Role of TGFβ in Human Cancer: From Tumor Suppression to Cancer Metastasis. Jean-Jacques Lebrun. ISRN Mol Biol. 2012;2012:381428. PMC4899619, F2
Automatic matches of the figure's words to Homo sapiens gene names (unchecked): LAP, SHE, GRB2, RHOA, GRK2, MTOR, CDK4, SMAD7

Caption: The multiple TGFβ signaling pathways. The canonical Smad pathway is responsible for most of the TGFβ biological responses leading to tumor suppression (growth arrest, apoptosis, and prevention of immortalization) and tumor promotion (EMT, migration, invasion, and metastasis). Even though Smads are central to TGFβ signaling, ligands from this family also signal through other non-Smad pathways. As indicated, TGFβ can activate the PI3 K/Akt, RhoGTPase, MAPK, and stress-activated kinase (p38/JNK) pathways, leading to various biological effects. Depicted by the orange arrows, these pathways also cross-talk or synergise with the Smad pathway to antagonize or potentiate TGFβ signaling, respectively. Several Smad inhibitory pathways are also indicated, including TGFβ-induced gene expression of the inhibitory Smad7, and R-Smad linker phosphorylation by intracellular protein kinases (GRK2, CDK4, PKC, CamKII, MAPK, and Casein kinase).
